Peptidoglycan recycling in Acaryochloris marina (strain MBIC 11017)

Class: Cell wall biogenesis

Member: Anhydro-N-acetylmuramic acid kinase, gene anmK (AM1_2840), UniProt B0CAA5, EC 2.7.1.170
  1,6-anhydro-N-acetyl-beta-muramate + ATP + H2O = N-acetyl-D-muramate 6-phosphate + ADP + H(+) [RHEA:24952]
  Evidence for the pathway: by sequence model
